Pathway figure: Role for mTOR Signaling and Neuronal Activity in Morphine-Induced Adaptations in Ventral Tegmental Area Dopamine Neurons
Paper: Role for mTOR Signaling and Neuronal Activity in Morphine-Induced Adaptations in Ventral Tegmental Area Dopamine Neurons. M.S. Mazei-Robison, et al. Neuron. ;72(6):977-990. PMC3246191, F7
Automatic matches of the figure's words to Mus musculus gene names (unchecked): da, Bdnf, Irs2

Caption: Chronic morphine decreases VTA DA soma size yet increases neuronal excitability, while DA transmission to NAc is decreased. The net effect of morphine is a less responsive reward pathway, i.e., reward tolerance. Downregulation of IRS2-AKT signaling in VTA mediates the effects of chronic morphine on soma size and electrical excitability; the effect on excitability is mediated via decreased GABAA currents and suppression of K+ channel expression. Morphine-induced downregulation of mTORC2 activity in VTA is crucial for these morphine-induced morphological and physiological adaptations as well as for reward tolerance. In contrast to mTORC2, chronic morphine increases mTORC1 activity, which does not influence these morphine-induced adaptations.
